MNXR161357: Phospholipid: diacylglycerol acyltransferase (16:1(9Z)/16:1(9Z)/18:3(6Z,9Z,12Z))

Reaction: 1-16:0-2-lysophosphatidylcholine (MNXM1091649) + Triacylglycerol (16:1(9Z)/16:1(9Z)/18:3(6Z,9Z,12Z)) (MNXM1094198) = Phosphatidylcholine(16:0/18:3(6Z,9Z,12Z)) (MNXM1093724) + 1,2-Diacyl-sn-glycerol (dihexadec-9-enoyl, n-C16:1) (MNXM3774)
Not balanced or not checked.
Compounds:
- 1-16:0-2-lysophosphatidylcholine (MNXM1091649; biggM:1agpc160)
- Triacylglycerol (16:1(9Z)/16:1(9Z)/18:3(6Z,9Z,12Z)) (MNXM1094198; biggM:tag1619Z1619Z183n6)
- Phosphatidylcholine(16:0/18:3(6Z,9Z,12Z)) (MNXM1093724; biggM:pc160183n6)
- 1,2-Diacyl-sn-glycerol (dihexadec-9-enoyl, n-C16:1) (MNXM3774; biggM:12dgr161), C35H64O5, charge 0, SMILES CCCCCCC=CCCCCCCCC(=O)OCC(CO)OC(=O)CCCCCCCC=CCCCCCC

The same reaction in each source database:
- BiGG PLDAGAT_HDE_HDE_GLNA_PC_2_c (Phospholipid: diacylglycerol acyltransferase (16:1(9Z)/16:1(9Z)/18:3(6Z,9Z,12Z))): 1-16:0-2-lysophosphatidylcholine + Triacylglycerol (16:1(9Z)/16:1(9Z)/18:3(6Z,9Z,12Z)) = 1,2-Diacyl-sn-glycerol (dihexadec-9-enoyl, n-C16:1) + Phosphatidylcholine(16:0/18:3(6Z,9Z,12Z))
